Curated chemical-gene interactions, Comparative Toxicogenomics Database
Organism: Oryctolagus cuniculus

Interactions in context:
- Cadmium inhibits the reaction [SLC22A1 protein results in increased uptake of the compound] (PMID 21513783)
- SLC22A1 protein results in increased uptake of the compound (PMID 21513783)
- the compound inhibits the reaction [SLC22A1 protein results in increased uptake of Cadmium] (PMID 21513783)
- Cadmium inhibits the reaction [SLC22A2 protein results in increased uptake of the compound] (PMID 21513783)
- SLC22A2 protein results in increased uptake of the compound (PMID 21513783)
- the compound inhibits the reaction [SLC22A2 protein results in increased uptake of Cadmium] (PMID 21513783)

Compound: Tetraethylammonium (MeSH D019789)
